Reaction: H(+) + benzil + NADPH = (S)-benzoin + NADP(+)
Mass and charge balanced.
Compounds:
- H(+) (MNXM1; mnx:PROTON), H, charge 1, SMILES [H+]
- benzil (MNXM2349; chebi:51507), C14H10O2, charge 0, SMILES O=C(C(=O)C1=CC=CC=C1)C1=CC=CC=C1
- NADPH (MNXM738702; chebi:57783), C21H26N7O17P3, charge -4, SMILES NC(=O)C1=CN([C@@H]2O[C@H](COP(=O)([O-])OP(=O)([O-])OC[C@H]3O[C@@H](N4C=NC5=C4N=CN=C5N)[C@H](OP(=O)([O-])[O-])[C@@H]3O)[C@@H](O)[C@H]2O)C=CC1
- (S)-benzoin (MNXM5393; chebi:51510), C14H12O2, charge 0, SMILES O=C(C1=CC=CC=C1)[C@@H](O)C1=CC=CC=C1
- NADP(+) (MNXM5; chebi:58349), C21H25N7O17P3, charge -3, SMILES NC(=O)C1=CC=C[N+]([C@@H]2O[C@H](COP(=O)([O-])OP(=O)([O-])OC[C@H]3O[C@@H](N4C=NC5=C4N=CN=C5N)[C@H](OP(=O)([O-])[O-])[C@@H]3O)[C@@H](O)[C@H]2O)=C1

The same reaction in each source database:
- KEGG: (S)-Benzoin + NADP+ <=> Benzil + NADPH + H+
- MetaCyc: (S)-benzoin + NADP+ = benzil + NADPH + H+
- Rhea: (S)-benzoin + NADP(+) = benzil + NADPH + H(+)
- ModelSEED: NADP + (S)-Benzoin = NADPH + H+ + Benzil

Names: (S)-benzoin:NADP+ oxidoreductase; R09932; benzil reductase [(S)-benzoin-forming]; benzil reductase [(S)-benzoin forming]
EC numbers: 1.1.1.320 (benzil reductase [(S)-benzoin forming])
Source identifiers: KEGG R09932, MetaCyc RXN-12898, Rhea 25968, ModelSEED rxn16772
MetaNetX MNXR113329
